mTOR signaling pathway - Homo sapiens (human)
KEGG pathway hsa04150
Organism: Homo sapiens (human) (Eukaryotes > Animals > Mammals > Primates)
Class: Environmental Information Processing > Signal transduction

The mammalian (mechanistic) target of rapamycin (mTOR) is a highly conserved serine/threonine protein kinase, which exists in two complexes termed mTOR complex 1 (mTORC1) and 2 (mTORC2). mTORC1 contains mTOR, Raptor, PRAS40, Deptor, mLST8, Tel2 and Tti1. mTORC1 is activated by the presence of growth factors, amino acids, energy status, stress and oxygen levels to regulate several biological processes, including lipid metabolism, autophagy, protein synthesis and ribosome biogenesis. On the other hand, mTORC2, which consists of mTOR, mSin1, Rictor, Protor, Deptor, mLST8, Tel2 and Tti1, responds to growth factors and controls cytoskeletal organization, metabolism and survival.

Interactions and regulation
- Key: -> activation, -| inhibition, => induced expression, =| repressed expression, --- binding, -+- dissociation, ..> indirect effect, -/- lost interaction, ... state change.
- L-Leucine -| SESN2
- SESN2 -| MIOS group (MIOS, SEC13, WDR59, SEH1L, WDR24)
- MIOS group -| NPRL2/NPRL3/DEPDC5
- NPRL2/NPRL3/DEPDC5 -| RRAGB/RRAGA
- RRAGB/RRAGA --- RRAGD/RRAGC
- L-Arginine -| CASTOR1
- CASTOR1 -| MIOS group
- CASTOR1 --- CASTOR2
- SLC7A5 --- SLC3A2
- AMP -> PRKAA1/PRKAA2
- PRKAA1/PRKAA2 -> the complex of TSC1/TSC2 + TBC1D7/TBC1D7-LOC100130357 (phosphorylation)
- PRKAA1/PRKAA2 -| MTOR (phosphorylation)
- the complex of TSC1/TSC2 + TBC1D7/TBC1D7-LOC100130357 -| RHEB
- RHEB -> MTOR
- MTOR --- MLST8; TELO2; RPTOR; TTI1
- MTOR -> CLIP1; GRB10; LPIN1/LPIN3/LPIN2; RPS6KB1/RPS6KB2 (phosphorylation)
- MTOR -| ULK1/ULK2; EIF4EBP1 (phosphorylation)
- TELO2 --- TTI1
- EIF4EBP1 -| EIF4E/EIF4E1B/EIF4E2
- RPS6KB1/RPS6KB2 -> EIF4B; RPS6 (phosphorylation)
- the complex of STK11 + STRADB/STRADA + CAB39/CAB39L -> PRKAA1/PRKAA2 (phosphorylation)
- SLC38A9 -> LAMTOR5 group (LAMTOR5, LAMTOR2, LAMTOR4, LAMTOR1, LAMTOR3)
- LAMTOR5 group -> the complex of RRAGB/RRAGA + RRAGD/RRAGC
- the complex of RRAGB/RRAGA + RRAGD/RRAGC -> MTOR
- ATP6V1FP2 group (ATP6V1FP2, ATP6V1G3, ATP6V1C2, ATP6V1D, ATP6V1H, ATP6V1A, ATP6V1B1, ATP6V1B2, ATP6V1C1, ATP6V1E1, ATP6V1G2, ATP6V1E2, ATP6V1F, ATP6V1G1) -> LAMTOR5 group
- FNIP2/FNIP1 --- FLCN
- the complex of FLCN + FNIP2/FNIP1 -> the complex of RRAGB/RRAGA + RRAGD/RRAGC
- SKP2 -| RRAGB/RRAGA (ubiquitination)
- RNF152 -| RRAGB/RRAGA (ubiquitination)
- WNT16 group (WNT16, WNT4, WNT1, WNT2, WNT3, WNT5A, WNT6, WNT7A, WNT7B, WNT8A, WNT8B, WNT10B, WNT11, WNT2B, WNT9A, WNT9B, WNT10A, WNT5B, WNT3A) -> the complex of FZD10 group (FZD10, FZD2, FZD5, FZD3, FZD1, FZD4, FZD6, FZD7, FZD8, FZD9) + LRP6/LRP5
- the complex of FZD10 group + LRP6/LRP5 -> DVL1/DVL2/DVL3
- DVL1/DVL2/DVL3 -| GSK3B
- GSK3B -> the complex of TSC1/TSC2 + TBC1D7/TBC1D7-LOC100130357 (phosphorylation)
- TNF -> TNFRSF1A
- TNFRSF1A -> IKBKB
- IKBKB -| the complex of TSC1/TSC2 + TBC1D7/TBC1D7-LOC100130357 (phosphorylation)
- FZD10 group --- LRP6/LRP5
- DDIT4 -> the complex of TSC1/TSC2 + TBC1D7/TBC1D7-LOC100130357
- DEPTOR -| MTOR
- PTEN -| Phosphatidylinositol-3,4,5-trisphosphate (phosphorylation)
- Phosphatidylinositol-3,4,5-trisphosphate -> PDPK1
- PDPK1 -> AKT3/AKT1/AKT2 (phosphorylation)
- AKT3/AKT1/AKT2 -> CHUK
- AKT3/AKT1/AKT2 -| AKT1S1; the complex of TSC1/TSC2 + TBC1D7/TBC1D7-LOC100130357 (phosphorylation)
- AKT1S1 -| RPTOR; MTOR
- CHUK -> MTOR (phosphorylation)
- MTOR --- RICTOR
- MTOR -> RHOA; PRKCA/PRKCB/PRKCG; SGK1 (phosphorylation)
- RICTOR --- MAPKAP1; PRR5/PRR5L
- IGF1/INS -> IGF1R/INSR
- IGF1R/INSR -> GRB2; IRS1
- GRB2 -> SOS1/SOS2
- SOS1/SOS2 -> HRAS/KRAS/NRAS
- HRAS/KRAS/NRAS -> RAF1/BRAF
- RAF1/BRAF -> MAP2K1/MAP2K2 (phosphorylation)
- MAP2K1/MAP2K2 -> MAPK1/MAPK3 (phosphorylation)
- MAPK1/MAPK3 -> RPS6KA6 group (RPS6KA6, RPS6KA1, RPS6KA2, RPS6KA3) (phosphorylation)
- MAPK1/MAPK3 -| the complex of TSC1/TSC2 + TBC1D7/TBC1D7-LOC100130357 (phosphorylation)
- RPS6KA6 group -| the complex of TSC1/TSC2 + TBC1D7/TBC1D7-LOC100130357 (phosphorylation)
- IRS1 -> PIK3CA group (PIK3CA, PIK3CB, PIK3CD, PIK3R1, PIK3R2, PIK3R3, P3R3URF-PIK3R3) (phosphorylation)
- PIK3CA group -> Phosphatidylinositol-3,4,5-trisphosphate
- PIK3CA group -> MTOR (phosphorylation)
- GRB10 -| IGF1R/INSR
- RPS6KB1/RPS6KB2 -| IRS1 (phosphorylation)

Genes
- AKT3 (10000): AKT serine/threonine kinase 3 [K04456; EC 2.7.11.1]
- ATP6V1FP2 (101927180): V-type proton ATPase subunit F-like [K02151]
- RRAGB (10325): Ras related GTP binding B [K16185]
- LAMTOR5 (10542): late endosomal/lysosomal adaptor, MAPK and MTOR activator 5 [K16344]
- NPRL2 (10641): NPR2 like, GATOR1 complex subunit [K20405]
- RRAGA (10670): Ras related GTP binding A [K16185]
- TBC1D7-LOC100130357 (107080638): TBC1D7-LOC100130357 readthrough [K20396]
- P3R3URF-PIK3R3 (110117499): P3R3URF-PIK3R3 readthrough [K02649]
- FZD10 (11211): frizzled class receptor 10 [K02842]
- CHUK (1147): component of inhibitor of nuclear factor kappa B kinase complex [K04467; EC 2.7.11.10]
- ATP6V1G3 (127124): ATPase H+ transporting V1 subunit G3 [K02152]
- SLC38A9 (153129): solute carrier family 38 member 9 [K14995]
- DVL1 (1855): dishevelled segment polarity protein 1 [K02353]
- DVL2 (1856): dishevelled segment polarity protein 2 [K02353]
- DVL3 (1857): dishevelled segment polarity protein 3 [K02353]
- EIF4B (1975): eukaryotic translation initiation factor 4B [K03258]
- EIF4E (1977): eukaryotic translation initiation factor 4E [K03259]
- EIF4EBP1 (1978): eukaryotic translation initiation factor 4E binding protein 1 [K07205]
- FLCN (201163): folliculin [K09594]
- AKT1 (207): AKT serine/threonine kinase 1 [K04456; EC 2.7.11.1]
- AKT2 (208): AKT serine/threonine kinase 2 [K04456; EC 2.7.11.1]
- RNF152 (220441): ring finger protein 152 [K15705; EC 2.3.2.27]
- LPIN1 (23175): lipin 1 [K15728; EC 3.1.3.4]
- ATP6V1C2 (245973): ATPase H+ transporting V1 subunit C2 [K02148]
- MTOR (2475): mechanistic target of rapamycin kinase [K07203; EC 2.7.11.1]
- RICTOR (253260): RPTOR independent companion of MTOR complex 2 [K08267]
- EIF4E1B (253314): eukaryotic translation initiation factor 4E family member 1B [K03259]
- FZD2 (2535): frizzled class receptor 2 [K02235]
- RPS6KA6 (27330): ribosomal protein S6 kinase A6 [K04373; EC 2.7.11.1]
- GRB2 (2885): growth factor receptor bound protein 2 [K04364]
- GRB10 (2887): growth factor receptor bound protein 10 [K20064]
- LAMTOR2 (28956): late endosomal/lysosomal adaptor, MAPK and MTOR activator 2 [K20398]
- GSK3B (2932): glycogen synthase kinase 3 beta [K03083; EC 2.7.11.26]
- HRAS (3265): HRas proto-oncogene, GTPase [K02833]
- IGF1 (3479): insulin like growth factor 1 [K05459]
- IGF1R (3480): insulin like growth factor 1 receptor [K05087; EC 2.7.10.1]
- IKBKB (3551): inhibitor of nuclear factor kappa B kinase subunit beta [K07209; EC 2.7.11.10]
- INS (3630): insulin [K04526]
- INSR (3643): insulin receptor [K04527; EC 2.7.10.1]
- IRS1 (3667): insulin receptor substrate 1 [K16172]
- KRAS (3845): KRAS proto-oncogene, GTPase [K07827]
- RHOA (387): ras homolog family member A [K04513]
- LAMTOR4 (389541): late endosomal/lysosomal adaptor, MAPK and MTOR activator 4 [K20399]
- LRP6 (4040): LDL receptor related protein 6 [K03068]
- LRP5 (4041): LDL receptor related protein 5 [K03068]
- NRAS (4893): NRAS proto-oncogene, GTPase [K07828]
- TBC1D7 (51256): TBC1 domain family member 7 [K20396]
- ATP6V1D (51382): ATPase H+ transporting V1 subunit D [K02149]
- WNT16 (51384): Wnt family member 16 [K01558]
- ATP6V1H (51606): ATPase H+ transporting V1 subunit H [K02144]
- PDPK1 (5170): 3-phosphoinositide dependent protein kinase 1 [K06276; EC 2.7.11.1]
- CAB39 (51719): calcium binding protein 39 [K08272]
- ATP6V1A (523): ATPase H+ transporting V1 subunit A [K02145; EC 7.1.2.2]
- ATP6V1B1 (525): ATPase H+ transporting V1 subunit B1 [K02147]
- ATP6V1B2 (526): ATPase H+ transporting V1 subunit B2 [K02147]
- ATP6V1C1 (528): ATPase H+ transporting V1 subunit C1 [K02148]
- ATP6V1E1 (529): ATPase H+ transporting V1 subunit E1 [K02150]
- PIK3CA (5290): phosphatidylinositol-4,5-bisphosphate 3-kinase catalytic subunit alpha [K00922; EC 2.7.1.153]
- PIK3CB (5291): phosphatidylinositol-4,5-bisphosphate 3-kinase catalytic subunit beta [K00922; EC 2.7.1.153]
- PIK3CD (5293): phosphatidylinositol-4,5-bisphosphate 3-kinase catalytic subunit delta [K00922; EC 2.7.1.153]
- PIK3R1 (5295): phosphoinositide-3-kinase regulatory subunit 1 [K02649]
- PIK3R2 (5296): phosphoinositide-3-kinase regulatory subunit 2 [K02649]
- ATP6V1G2 (534): ATPase H+ transporting V1 subunit G2 [K02152]
- WNT4 (54361): Wnt family member 4 [K00408]
- MIOS (54468): meiosis regulator for oocyte development [K20407]
- DDIT4 (54541): DNA damage inducible transcript 4 [K08270]
- LAMTOR1 (55004): late endosomal/lysosomal adaptor, MAPK and MTOR activator 1 [K20397]
- STRADB (55437): STE20 related adaptor beta [K17532]
- PRR5 (55615): proline rich 5 [K20411]
- PRKAA1 (5562): protein kinase AMP-activated catalytic subunit alpha 1 [K07198; EC 2.7.11.31]
- PRKAA2 (5563): protein kinase AMP-activated catalytic subunit alpha 2 [K07198; EC 2.7.11.31]
- PRKCA (5578): protein kinase C alpha [K02677; EC 2.7.11.13]
- PRKCB (5579): protein kinase C beta [K02677, K19662; EC 2.7.11.13, 2.7.11.13]
- PRKCG (5582): protein kinase C gamma [K02677, K19663; EC 2.7.11.13, 2.7.11.13]
- MAPK1 (5594): mitogen-activated protein kinase 1 [K04371; EC 2.7.11.24]
- MAPK3 (5595): mitogen-activated protein kinase 3 [K04371; EC 2.7.11.24]
- MAP2K1 (5604): mitogen-activated protein kinase kinase 1 [K04368; EC 2.7.12.2]
- MAP2K2 (5605): mitogen-activated protein kinase kinase 2 [K04369; EC 2.7.12.2]
- PTEN (5728): phosphatase and tensin homolog [K01110; EC 3.1.3.16, 3.1.3.48, 3.1.3.67]
- RPTOR (57521): regulatory associated protein of MTOR complex 1 [K07204]
- FNIP2 (57600): folliculin interacting protein 2 [K20401]
- RRAGD (58528): Ras related GTP binding D [K16186]
- RAF1 (5894): Raf-1 proto-oncogene, serine/threonine kinase [K04366; EC 2.7.11.1]
- RHEB (6009): Ras homolog, mTORC1 binding [K07208]
- RPS6 (6194): ribosomal protein S6 [K02991]
- RPS6KA1 (6195): ribosomal protein S6 kinase A1 [K04373; EC 2.7.11.1]
- RPS6KA2 (6196): ribosomal protein S6 kinase A2 [K04373; EC 2.7.11.1]
- RPS6KA3 (6197): ribosomal protein S6 kinase A3 [K04373; EC 2.7.11.1]
- RPS6KB1 (6198): ribosomal protein S6 kinase B1 [K04688; EC 2.7.11.1]
- RPS6KB2 (6199): ribosomal protein S6 kinase B2 [K04688; EC 2.7.11.1]
- CLIP1 (6249): CAP-Gly domain containing linker protein 1 [K10421]
- SEC13 (6396): SEC13 homolog, nuclear pore and COPII component [K14004]
- RRAGC (64121): Ras related GTP binding C [K16186]
- MLST8 (64223): MTOR associated protein MLST8 [K08266]
- SGK1 (6446): serum/glucocorticoid regulated kinase 1 [K13302; EC 2.7.11.1]
- DEPTOR (64798): DEP domain containing MTOR interacting protein [K20402]
- LPIN3 (64900): lipin 3 [K15728; EC 3.1.3.4]
- SKP2 (6502): S-phase kinase associated protein 2 [K03875]
- SLC3A2 (6520): solute carrier family 3 member 2 [K06519]
- CASTOR1 (652968): cytosolic arginine sensor for mTORC1 subunit 1 [K23080]
- SOS1 (6654): SOS Ras/Rac guanine nucleotide exchange factor 1 [K03099]
- SOS2 (6655): SOS Ras/Rho guanine nucleotide exchange factor 2 [K03099]
- BRAF (673): B-Raf proto-oncogene, serine/threonine kinase [K04365; EC 2.7.11.1]
- STK11 (6794): serine/threonine kinase 11 [K07298; EC 2.7.11.1]
- TNF (7124): tumor necrosis factor [K03156]
- TNFRSF1A (7132): TNF receptor superfamily member 1A [K03158]
- TSC1 (7248): TSC complex subunit 1 [K07206]
- TSC2 (7249): TSC complex subunit 2 [K07207]
- CASTOR2 (729438): cytosolic arginine sensor for mTORC1 subunit 2 [K23081]
- WNT1 (7471): Wnt family member 1 [K03209]
- WNT2 (7472): Wnt family member 2 [K00182]
- WNT3 (7473): Wnt family member 3 [K00312]
- WNT5A (7474): Wnt family member 5A [K00444]
- WNT6 (7475): Wnt family member 6 [K00445]
- WNT7A (7476): Wnt family member 7A [K00572]
- WNT7B (7477): Wnt family member 7B [K00572]
- WNT8A (7478): Wnt family member 8A [K00714]
- WNT8B (7479): Wnt family member 8B [K00714]
- WNT10B (7480): Wnt family member 10B [K01357]
- WNT11 (7481): Wnt family member 11 [K01384]
- WNT2B (7482): Wnt family member 2B [K00182]
- WNT9A (7483): Wnt family member 9A [K01064]
- WNT9B (7484): Wnt family member 9B [K01064]
- FZD5 (7855): frizzled class receptor 5 [K02375]
- MAPKAP1 (79109): MAPK associated protein 1 [K20410]
- WDR59 (79726): WD repeat domain 59 [K20409]
- FZD3 (7976): frizzled class receptor 3 [K02329]
- PRR5L (79899): proline rich 5 like [K20411]
- WNT10A (80326): Wnt family member 10A [K01357]
- WNT5B (81029): Wnt family member 5B [K00444]
- NPRL3 (8131): NPR3 like, GATOR1 complex subunit [K20406]
- SLC7A5 (8140): solute carrier family 7 member 5 [K13780]
- CAB39L (81617): calcium binding protein 39 like [K08272]
- SEH1L (81929): SEH1 like nucleoporin [K14299]
- FZD1 (8321): frizzled class receptor 1 [K02432]
- FZD4 (8322): frizzled class receptor 4 [K02354]
- FZD6 (8323): frizzled class receptor 6 [K02376]
- FZD7 (8324): frizzled class receptor 7 [K02432]
- FZD8 (8325): frizzled class receptor 8 [K02375]
- FZD9 (8326): frizzled class receptor 9 [K02842]
- SESN2 (83667): sestrin 2 [K20394]
- ULK1 (8408): unc-51 like autophagy activating kinase 1 [K08269, K21357; EC 2.7.11.1, 2.7.11.1]
- WDR24 (84219): WD repeat domain 24 [K20408]
- AKT1S1 (84335): AKT1 substrate 1 [K16184]
- PIK3R3 (8503): phosphoinositide-3-kinase regulatory subunit 3 [K02649]
- LAMTOR3 (8649): late endosomal/lysosomal adaptor, MAPK and MTOR activator 3 [K04370]
- WNT3A (89780): Wnt family member 3A [K00312]
- ATP6V1E2 (90423): ATPase H+ transporting V1 subunit E2 [K02150]
- STRADA (92335): STE20 related adaptor alpha [K08271]
- ATP6V1F (9296): ATPase H+ transporting V1 subunit F [K02151]
- EIF4E2 (9470): eukaryotic translation initiation factor 4E family member 2 [K03259]
- ATP6V1G1 (9550): ATPase H+ transporting V1 subunit G1 [K02152]
- FNIP1 (96459): folliculin interacting protein 1 [K20400]
- LPIN2 (9663): lipin 2 [K15728; EC 3.1.3.4]
- TTI1 (9675): TELO2 interacting protein 1 [K20403]
- DEPDC5 (9681): DEP domain containing 5, GATOR1 subcomplex subunit [K20404]
- ULK2 (9706): unc-51 like autophagy activating kinase 2 [K08269; EC 2.7.11.1]
- TELO2 (9894): telomere maintenance 2 [K11137]

Compounds on the reference map, across all species
AMP; L-Arginine; L-Leucine; Phosphatidylinositol-3,4,5-trisphosphate

Network elements
- IGF-IGF1R-PI3K signaling pathway (N00582): IGF1 -> IGF1R -> PI3K -> PIP3 -> AKT -| (TSC1+TSC2) -| RHEB -> MTOR -| EIF4EBP1
- TSC1/2-mTORC1 signaling pathway (N01575): (TSC1/2+TBC1D7) -| RHEB -> mTORC1
- STRAD/STK11- TSC signaling pathway (N01576): (STRADA/B+STK11) -> PRKAA1/2 -> (TSC1/2+TBC1D7)
- GATOR1-mTORC1 signaling pathway (N01578): (NPRL2/3+DEPDC5) -| RRAGA/B/C/D -> mTORC1
- FLCN-mTORC1 signaling pathway (N01584): (SLC7A5+SLC3A2) -> FLCN -> RRAGA/B/C/D -> mTORC1

Drugs
- Sirolimus (JAN/USAN/INN); Everolimus (JAN/USAN/INN); Pegsunercept (USAN); Temsirolimus (JAN/USAN/INN); Triciribine phosphate (USAN); Zotarolimus (USAN/INN); Ridaforolimus (JAN/USAN/INN); Teprotumumab (USAN/INN); Olcorolimus (USAN); Sapanisertib (USAN/INN); Bimiralisib (USAN/INN); Samotolisib (USAN); Onatasertib (USAN); Paxalisib (USAN/INN); Nanvuranlat hydrochloride hydrate (JAN); Veligrotug (USAN/INN); Inlexisertib (USAN/INN); Remigromig (USAN); Elegrobart (USAN/INN)

Related pathways
- Glycerolipid metabolism; MAPK signaling pathway; Autophagy - animal; PI3K-Akt signaling pathway; AMPK signaling pathway; Regulation of actin cytoskeleton; Insulin signaling pathway

References
- Kennedy BK and Lamming DW. The Mechanistic Target of Rapamycin: The Grand ConducTOR of Metabolism and Aging. Cell Metab 23:990-1003 (2016) doi:10.1016/j.cmet.2016.05.009
- Shimobayashi M and Hall MN. Making new contacts: the mTOR network in metabolism and signalling crosstalk. Nat Rev Mol Cell Biol 15:155-62 (2014) doi:10.1038/nrm3757
- Huang K and Fingar DC. Growing knowledge of the mTOR signaling network. Semin Cell Dev Biol 36:79-90 (2014) doi:10.1016/j.semcdb.2014.09.011
- Bockaert J and Marin P. mTOR in Brain Physiology and Pathologies. Physiol Rev 95:1157-87 (2015) doi:10.1152/physrev.00038.2014
- Caron A et al. The Roles of mTOR Complexes in Lipid Metabolism. Annu Rev Nutr 35:321-48 (2015) doi:10.1146/annurev-nutr-071714-034355
- Shimobayashi M and Hall MN. Multiple amino acid sensing inputs to mTORC1. Cell Res 26:7-20 (2016) doi:10.1038/cr.2015.146
- Bar-Peled L and Sabatini DM. Regulation of mTORC1 by amino acids. Trends Cell Biol 24:400-6 (2014) doi:10.1016/j.tcb.2014.03.003
- Fingar DC. Rag Ubiquitination Recruits a GATOR1: Attenuation of Amino Acid-Induced mTORC1 Signaling. Mol Cell 58:713-5 (2015) doi:10.1016/j.molcel.2015.05.029
- Cai H et al. Recent Advances in Adipose mTOR Signaling and Function: Therapeutic Prospects. Trends Pharmacol Sci 37:303-17 (2016) doi:10.1016/j.tips.2015.11.011
- Eyre TA et al. Time now to TORC the TORC? New developments in mTOR pathway inhibition in lymphoid malignancies. Br J Haematol 166:336-51 (2014) doi:10.1111/bjh.12945
- Jewell JL and Guan KL. Nutrient signaling to mTOR and cell growth. Trends Biochem Sci 38:233-42 (2013) doi:10.1016/j.tibs.2013.01.004
- Wood TL et al. mTOR: a link from the extracellular milieu to transcriptional regulation of oligodendrocyte development. ASN Neuro 5:e00108 (2013) doi:10.1042/AN20120092
- Kim SG et al. Nutrient regulation of the mTOR complex 1 signaling pathway. Mol Cells 35:463-73 (2013) doi:10.1007/s10059-013-0138-2
- Laplante M and Sabatini DM. mTOR signaling at a glance. J Cell Sci 122:3589-94 (2009) doi:10.1242/jcs.051011
- Alessi DR et al. LKB1-dependent signaling pathways. Annu Rev Biochem 75:137-63 (2006) doi:10.1146/annurev.biochem.75.103004.142702
- Dan HC et al. PI3K/Akt promotes feedforward mTORC2 activation through IKKalpha. Oncotarget 7:21064-75 (2016) doi:10.18632/oncotarget.8383
- Saxton RA and Sabatini DM. mTOR Signaling in Growth, Metabolism, and Disease. Cell 168:960-976 (2017) doi:10.1016/j.cell.2017.02.004
